CBX4: innate immunity interactions
Curated in InnateDB. Organism: Homo sapiens.

EED physically associates with CBX4 (physical association). anti bait coimmunoprecipitation, epithelial cell, prostate gland, PMID 24457600
RNF2 (RING1B) physically associates with CBX4 (physical association). anti bait coimmunoprecipitation, epithelial cell, prostate gland, PMID 24457600